RPL5P12 (Homo sapiens): relations recorded in Comparative Toxicogenomics Database

RPL5P12 is affected by benzo[a]pyrene [PMID 32234424].